Type: synthetic organic

Targets:
GluA1 [GRIA1] (antagonist, selective; human)
GluA2 [GRIA2] (antagonist, selective; human)
GluA3 [GRIA3] (antagonist, selective; human)
GluA4 [GRIA4] (antagonist, selective; human)

Ligand: tezampanel